The Outer Membrane Lipopolysaccharide Export Porin (LPS-EP) Family (TC 1.B.42)
============================================================

Transporter Classification Database family. Class 1: Channels/Pores; subclass 1.B: β-Barrel Porins. Superfamily: Outer Membrane Pore-forming Protein I (OMPP-I) Superfamily. 18 transport systems.

1.B.42.1.1  LPS-export porin (organic solvent tolerance protein, OstA)Gram-negative bacteriaOstA of Neisseria meningitidis (NP_273336)
Substrates: lipopolysaccharide
Protein: lptD (Q9K187) - LPS-assembly protein LptD - Neisseria meningitidis serogroup B (strain ATCC BAA-335 / MC58) - Cell outer membrane
PMIDs: 10710307, 15192148, 17038831
Pfam: PF03968, PF04453

1.B.42.1.2  LPS export porin complex, LptBCFG-A-DE, consists of LptD (Omp; OmpA; 784 aas)-LptE (RlpB; 193 aas; O.M. lipoprotein)-LptA (KdsD; YhbN; OstA small; 185 aas periplasmic chaparone protein)-LptB (KdsC; YhbG; 241 aas cytoplasmic ABC-type ATPase)-LptC (YrbK, 199aas;1 N-terminal TMS)- LptFG, part of the ABC transporter. LptDE (1:1 stoichiometry) comprise a two-protein β-barrel-lipoprotein complex in the outer membrane that assembles and exports LPS (Chng et al., 2010). After LPS (or a precursor) is transported across the inner membrane by MsbA (3.A.1.106.1), this seven component system translocates LPS from the outer surface of the inner membrane to the outer surface of the outer membrane using ATP hydrolysis to sequentially energize transfer from one binding site to another in several steps (Freinkman et al. 2012; Okuda et al. 2012; Sherman et al. 2014). LPS interacts with LptC and LptA sequentially before being passed to the LptD outer membrane porin, anchored by the LptE lipoprotein on the inner surface of the outer membrane. LptF and LptG are the transmembrane consituents of the ABC pump, and LptB is the ATPase of an ABC-like system that energizes the transport using several ATP molecules (Okuda et al. 2012; Sherman et al. 2014). LptC interconnects the LptBFG ABC system with the periplasmic LptA protein via its large periplasmic domain (Villa et al. 2013). LptDE form a complex in the outer membrane which inserts LPS into this membrane. The 3-D strcture of the complex shows that the LptE lipoprotein inserts into the 26 stranded barrel of LptD as a plug. The first two strands of LptD contain prolines and are therefore distorted, possibly creating a portal for lateral diffusion of LPS into the outer leaflet of the outer membrane (Qiao et al. 2014). The 3-d structure of the Pseudomonas aeruginosa LptA, LptH, has been solved at 2:75 Å resolution revealing a β-jellyroll fold similar to that in LptD (Bollati et al. 2015). Direct interaction of LptB and LptC has been demonstrated (Martorana et al. 2016). A specific binding site in the LptB ATPase for the coupling helices of the transmembrane LptFG complex is responsible for coupling ATP hydrolysis by LptB with LptFG function to achieve LPS extraction (Simpson et al. 2016). After biosynthesis, bacterial lipopolysaccharides (LPS) are transiently anchored to the outer leaflet of the inner membrane (IM). The ABC transporter LptB2FG extracts LPSs from the IM and transports them to the outer membrane. Luo et al. 2017 reported the crystal structure of nucleotide-free LptB2FG from P. aeruginosa. It shows that LPS transport proteins LptF and LptG each contain a TM domain (TMD), a periplasmic beta-jellyroll-like domain and a coupling helix that interacts with LptB on the cytoplasmic side. The LptF and LptG TMDs form a large outward-facing V-shaped cavity in the IM. Mutational analyses suggested that LPS may enter the central cavity laterally, via the interface of the TMD domains of LptF and LptG, and is expelled into the beta-jellyroll-like domains upon ATP binding and hydrolysis by LptB. These studies suggest a mechanism for LPS extraction by LptB2FG that is distinct from those of classical ABC transporters that transport substrates across the IM (Luo et al. 2017). Transport involves a stable association between the inner (LptBFG) and outer (LptDE) membrane components, supporting a mechanism in which lipopolysaccharide molecules are pushed one after the other across a protein bridge (LptCA) that connects the inner and outer membranes (Sherman et al. 2018). The ABC transporter, LptB2FG, which tightly associates with LptC, extracts lipopolysaccharide out of the inner membrane.Li et al. 2019 characterized the structures of LptB2FG and LptB2FGC in nucleotide-free and vanadate-trapped states, using single-particle cryo-electron microscopy. These structures resolve the bound lipopolysaccharide, reveal transporter-lipopolysaccharide interactions with side-chain details and uncover how the capture and extrusion of lipopolysaccharide are coupled to conformational rearrangements of LptB2FGC. LptC inserts its TMS between the two transmembrane domains of LptB2FG, which represents a previously unknown regulatory mechanism for ABC transporters. These results suggest a role for LptC in achieving efficient lipopolysaccharide transport, by coordinating the action of LptB2FG in the inner membrane and Lpt protein interactions in the periplasm (Li et al. 2019). cryo-EM structures of LptB2FG alone and complexed with LptC are known, revealing conformational changes between these states. Two functional transmembrane arginine-containing loops interact with bound AMP-PNP which induces an inward rotation and shift of the transmembrane helices of LptFG and LptC to tighten the cavity, with the closure of two lateral gates, to eventually expel LPS into the bridge (Tang et al. 2019). The ABC transporter, LptB2FGC extracts LPS from the inner membrane and places it onto a periplasmic protein bridge. Lundstedt et al. 2020 showed that residue E86 of LptB is essential for coupling the function of this ATPase to that of its membrane partners, LptFG, at the step where ATP binding drives the closure of the LptB dimer and the collapse of the LPS-binding cavity in LptFG that moves LPS to the Lpt periplasmic bridge consisting of LptC, A and D (from inside to out) and then to the outer membrane insertase, LptE. Defects caused by changing residue E86 are suppressed by mutations altering either the LPS structure or TMSs in LptG. These suppressors fix defects in the coupling helix of LptF, but not of LptG. These observations support a transport mechanism in which the ATP-driven movements of LptB and those of the substrate-binding cavity in LptFG are bi-directionally coordinated through the rigid-body coupling, with LptF's coupling helix being important in coordinating cavity collapse with LptB dimerization (Lundstedt et al. 2020). The TMS of LptC participates in LPS extraction by the LptB2 FGC transporter (Wilson and Ruiz 2022). A small molecule, IMB-0042, inhibits the interaction of LPS transporter proteins, LptA and LptC. This give rise to filament morphology, impaired OM integrity, and an accumulation of LPS in the periplasm (Dai et al. 2022). Macrocyclic peptide (MCP) antibiotics have potent antibacterial activity and represent a new class of antibiotics (Zampaloni et al. 2024), and LptB2FGC is target. Pahil et al. 2024 showed that novel antibiotics trap a substrate-bound conformation of the LPS transporter that stalls this machine. The inhibitors accomplish this by recognizing a composite binding site made up of both the Lpt transporter and its LPS substrate. The identity of an unusual mechanism of lipid transport inhibition reveals a druggable conformation of the Lpt transporter and provides the foundation for extending this class of antibiotics to other Gram-negative pathogens (Pahil et al. 2024). Residues within the LptC transmembrane helix are critical for E. coli LptB(2) FG ATPase (Cina et al. 2024). Regulation of the LPS entry gate occurs through the dynamic behavior of the LptC transmembrane helix, while its β-jellyroll domain is anchored in the periplasm, and long-range ATP-dependent allosteric gating of the LptF β-jellyroll domain may ensure efficient and unidirectional transport of LPS across the periplasm (Dajka et al. 2024). The lipopolysaccharide transport (Lpt) complex, consisting of seven proteins (A-G), exports LPS across the cellular envelope. LptB2FG forms an ATP-binding cassette transporter that transfers LPS to LptC. Dajka et al. 2024 observed the conformational heterogeneity of LptB2FG and LptB2FGC in micelles and/or proteoliposomes using pulsed dipolar electron spin resonance spectroscopy. Additionally, they monitored LPS binding and release using laser-induced liquid bead ion desorption mass spectrometry. The β-jellyroll domain of LptF stably interacts with the LptG and LptC β-jellyrolls in both the apo and vanadate-trapped states. ATP binding at the cytoplasmic side is allosterically coupled to the selective opening of the periplasmic LptF β-jellyroll domain. In LptB2FG, ATP binding closes the nucleotide binding domains, causing a collapse of the first lateral gate as observed in structures. However, the second lateral gate, which forms the putative entry site for LPS, exhibits a heterogeneous conformation. LptC binding limits the flexibility of this gate to two conformations, likely representing the helix of LptC as either released from or inserted into the transmembrane domains. These results reveal the regulation of the LPS entry gate through the dynamic behavior of the LptC transmembrane helix, while its β-jellyroll domain is anchored in the periplasm. This, combined with long-range ATP-dependent allosteric gating of the LptF β-jellyroll domain, may ensure efficient and unidirectional transport of LPS across the periplasm (Dajka et al. 2024). This transporter may be part of a nanomachine (Bilsing et al. 2023). New LPS is inserted throughout the cell cylinder and at the division site, but not at the cell poles. A similar pattern was observed previously for PG synthesis and OM protein insertion in E. coli, suggesting that LPS transport to the OM is coordinated with these processes (Dubois et al. 2025).
Example: LptA-G of E. coli: LptA (YhbN; OstA(s)) (P0ADV1) LptB (YhbG; ATPase) (P0A9V1) LptC (YrbG) (P0ADW0) LptD (OstA; Imp) (P31554) LptE (RlpB) (P0ADC1) LptF (YjgP) (P0AF98) LptG (YjgQ) (P0ADC6) [Gram-negative bacteria]
Substrates: lipopolysaccharide
Proteins: lptA (P0ADV1) - Lipopolysaccharide export system protein LptA - Escherichia coli (strain K12) - 1 TMS - Periplasm; lptB (P0A9V1) - Lipopolysaccharide export system ATP-binding protein LptB - Escherichia coli (strain K12); lptC (P0ADW0) - Lipopolysaccharide export system protein LptC - Escherichia coli O6:H1 (strain CFT073 / ATCC 700928 / UPEC) - 1 TMS - Cell inner membrane / Single-pass membrane protein; lptD (P31554) - LPS-assembly protein LptD - Escherichia coli (strain K12) - 1 TMS; lptE (P0ADC1) - LPS-assembly lipoprotein LptE - Escherichia coli (strain K12) - 2 TMS; lptF (P0AF98) - Lipopolysaccharide export system permease protein LptF - Escherichia coli (strain K12) - 6 TMS; lptG (P0ADC6) - Lipopolysaccharide export system permease protein LptG - Escherichia coli (strain K12) - 6 TMS
Structures: 2R19, 2R1A, 4P31, 4P32, 4P33, 4NHR, 4RH8, 4RHB, 4q35, 6B89, 6B8B, 6MBN, 6MGF, 6MHU, 6MHZ, 6MI7, 6MI8, 6GD5
PMIDs: 7610040, 9278503, 16738553, 15919996, 18375759
Pfam: PF03739

1.B.42.1.3  OstA homologue (Bhat et al. 2011).
Example: OstA homologue of Myxococcus xanthus [Proteobacteria]
Substrates: lipopolysaccharide
Protein: MXAN_RS13120 (Q1D8U8) - Putative organic solvent tolerance protein - Myxococcus xanthus (strain DK 1622)

1.B.42.1.4  OstA of 842 aas
Example: OstA of Rhodopseudomonas palustris [Proteobacteria]
Substrates: lipopolysaccharide
Protein: Q215S1 - Organic solvent tolerance protein - Rhodopseudomonas palustris (strain BisB18) - 1 TMS

1.B.42.1.5  OstA of 753 aas
Example: OstA of Helicobacter pylori [Proteobacteria]
Substrates: lipopolysaccharide
Protein: E8QT47 - Organic solvent tolerance protein - Helicobacter pylori (strain SouthAfrica7)

1.B.42.1.6  OstA 0f 680 aas
Example: OstA of Hydrogenobaculum sp. [Aquificae]
Substrates: lipopolysaccharide
Protein: B4U7L6 - Organic solvent tolerance protein - Hydrogenobaculum sp. (strain Y04AAS1)

1.B.42.1.7  OstA of 880 aas
Example: OstA of Chlorobium luteolum [Chlorobi]
Substrates: lipopolysaccharide
Protein: Q3B5G1 - Putative uncharacterized protein - Pelodictyon luteolum (strain DSM 273)

1.B.42.1.8  OstA of 894 aas
Example: OstA of Nonlabens dokdonensis [Bacteroidetes]
Substrates: lipopolysaccharide
Protein: L7WGX6 - Organic solvent tolerance protein OstA-like protein - Nonlabens dokdonensis (strain DSM 17205 / KCTC 12402 / DSW-6)

1.B.42.1.9  OstA of 833 aas
Example: OstA of Methylacidiphilum infernorum [Verucomicrobia]
Substrates: lipopolysaccharide
Protein: B3DWJ6 - Organic solvent tolerance protein OstA - Methylacidiphilum infernorum (isolate V4) - 1 TMS

1.B.42.1.10  OstA homologue of 991 aas
Example: OstA homologue of Leptospira interrogans [Spirochaetes]
Substrates: lipopolysaccharide
Protein: Q72SC6 - Outer membrane protein, porin superfamily - Leptospira interrogans serogroup Icterohaemorrhagiae serovar copenhageni (strain Fiocruz L1-130) - 1 TMS

1.B.42.1.11  OstA of 975 aas
Example: OstA of Brachyspira hyodysenteriae [Spirochaetes]
Substrates: lipopolysaccharide
Protein: C0QX89 - Uncharacterized protein - Brachyspira hyodysenteriae (strain ATCC 49526 / WA1)

1.B.42.1.12  OstA of 537 aas
Example: OstA of Halobacteroides halobius [Firmicutes]
Substrates: lipopolysaccharide
Protein: L0KAJ8 - Organic solvent tolerance protein OstA - Halobacteroides halobius (strain ATCC 35273 / DSM 5150 / MD-1) - 1 TMS

1.B.42.1.13  Putative LptF-LptG-LptD (OstA) fusion protein of 1040 aas (may be an artifact due to a sequencing error, and may also be a contaminant, accounting for its occurance in a Firmicute. However, it shows an N-terminal domain resembling ABC membrane proteins (3.A.1.152) and a hydrophilic C-terminal domain resembling members of porin family 1.B.42. NCBI BLAST results show that there are several homologues of the same "fused" protein in several species of Halothermothrix, Halanaerobium and Candidatus Frackibacter.
Example: OstA of Halothermothrix orenii [Firmicutes]
Substrates: lipopolysaccharide
Protein: B8CYZ1 - Permease YjgP/YjgQ family protein - Halothermothrix orenii (strain H 168 / OCM 544 / DSM 9562) - 7 TMS

1.B.42.1.14  LPS assembly protein, LptD, of 691 aas and possibly two TMSs, N- and C-terminal.
Example: LptD of Thermoanaerobaculales bacterium (marine sediment metagenome)
Substrates: lipopolysaccharide
Protein: MCD4751355.1 - MAG: LPS assembly protein LptD - Thermoanaerobaculales bacterium

1.B.42.1.15  Permease [Mesotoga sp. SC_NapDC of 1443 aas and possibly 8 TMSs, 7 at the N-terminus in a 3 + 4 TMS arrangement plus possibly 1 TMS at the C-terminus. It has the ABC-type membrane protein domain at the N-terminus followed by other hydrophilic domains, possibly involved in LPS transport from the inner membrane to the outermembrane including an LptD domain.
Example: Permease of Mesotoga sp. SC_NapDC
Substrates: lipopolysaccharide
Protein: PXF34891.1 - permease - Mesotoga sp. SC_NapDC - 7 TMS

1.B.42.1.16  LPS-assembly protein, LptD, of 799 aas and 1 N-terminal TMS.
Example: LptD of Bacteriovorax sp. (wastewater metagenome)
Substrates: lipopolysaccharide
Protein: MBP9681635.1 - MAG: LPS-assembly protein LptD - Bacteriovorax sp. - 1 TMS

1.B.42.1.17  
Substrates: deoxyribonucleic acid
Protein: CJK74118.1

1.B.42.2.1  OstA homologue of 1069 aa
Example: OstA of Treponema denticola [Spirochaetes]
Substrates: lipopolysaccharide
Protein: M2AGJ7 - Uncharacterized protein - Treponema denticola SP33 - 2 TMS